# COA4
Organism: Homo sapiens
Identifier: Q9NYJ1
Protein name: Cytochrome c oxidase assembly factor 4 homolog, mitochondrial

Regulation collected from pathway and interaction resources:
MYC (Myc proto-oncogene protein) activates COA4 [SPIKE; PMID 17093053]
AR (Androgen receptor) regulates transcription of COA4 [HTRIdb; PMID 20610535]
FOXP3 (Forkhead box protein P3) regulates transcription of COA4 [HTRIdb; PMID 20554955]

Intercellular roles and location: intracellular